EC 3.4.21.104, mannan-binding lectin-associated serine protease-2 (SABIO-RK enzyme)
Other names: MASP-2; MASP2; MBP-associated serine protease-2; mannose-binding lectin-associated serine protease-2; p100; mannan-binding lectin-associated serine peptidase 2
Class: Hydrolases > Acting on peptide bonds (peptide hydrolases) > Serine endopeptidases

Reactions measured:
- H2O + Complement component C2 <-> Complement component C2a + Complement component C2b
- H2O + Complement component C4 <-> Complement component C4b + Complement component C4a
- H2O + N-Acetyl-Gly-Lys methyl ester <-> Methanol + N-Acetyl-Gly-Lys
- H2O + N-Benzoyl-L-arginine ethyl ester <-> Ethanol + N-Benzoyl-L-arginine
- H2O + N-Carboxybenzyloxyglycine-L-arginine thiobenzyl ester <-> Benzylthiol + N-Carboxybenzyloxyglycine-L-arginine
- H2O + p-Tosyl-L-arginine methyl ester <-> Methanol + p-Tosyl-L-arginine
- H2O + N-Carbobenzoxy-L-lysine-p-nitrophenyl ester <-> p-Nitrophenol + N-Carbobenzoxy-L-lysine